Curated lipid reactions of one Homo sapiens enzyme (SwissLipids):

1. H2O + 3beta-hydroxyandrost-5-en-17-one 3-sulfate => sulfate + H+ + 3beta-hydroxyandrost-5-en-17-one (RHEA:19874)

Together, these records describe STS (Steryl-sulfatase, P08842), Homo sapiens.